SRY (sex determining region Y)
Signalling relations curated in SPIKE. Organism: Homo sapiens.

Interacts with: SMAD3 (Y2H) [PMID 15527767, 17145710]; AR (IP) [PMID 11585838, 16713569]; NHERF2 (Y2H) [PMID 9054412]